Organism: Homo sapiens
Source: TRRUST v2
Content: regulatory links found by sentence-based text mining and checked by hand

Activated targets (7):
- PSEN1 (presenilin 1): PMID 12750007
- TNFRSF10B (TNF receptor superfamily member 10b): PMID 21044953
- MECOM (MDS1 and EVI1 complex locus): PMID 22689058
- MUC4 (mucin 4, cell surface associated): PMID 19757157
- FOSL1 (FOS like 1, AP-1 transcription factor subunit): PMID 15806162
- EZH2 (enhancer of zeste 2 polycomb repressive complex 2 subunit): PMID 22222375
- EIF2AK1 (eukaryotic translation initiation factor 2 alpha kinase 1): PMID 19133234

Targets, direction not stated (13):
- CCN5 (cellular communication network factor 5): PMID 16740701
- CITED2 (Cbp/p300 interacting transactivator with ED-rich tail 2): PMID 16740701
- DAP3 (death associated protein 3): PMID 19536094
- ERBB2 (erb-b2 receptor tyrosine kinase 2): PMID 7914192
- FOS (Fos proto-oncogene, AP-1 transcription factor subunit): PMID 11313879, 11846562, 20682780
- FUT4 (fucosyltransferase 4): PMID 11006292
- MCL1 (MCL1 apoptosis regulator, BCL2 family member): PMID 9880563
- PDGFB (platelet derived growth factor subunit B): PMID 9690620
- PTPRZ1 (protein tyrosine phosphatase receptor type Z1): PMID 20224786
- SKP2 (S-phase kinase associated protein 2): PMID 16969077
- SRF (serum response factor): PMID 15531578
- TLR9 (toll like receptor 9): PMID 15294971
- ZFP36 (ZFP36 zinc finger CCCH-type): PMID 22433566

Transcription factor: ELK1 (ETS transcription factor ELK1)
